HIPK1 (homeodomain interacting protein kinase 1)
Signalling relations curated in SPIKE. Organism: Homo sapiens.

- Interacts with: UBE2I (Y2H) [PMID 20936779]; DAXX (IP) [PMID 12529400]; GLUL (Y2H) [PMID 20936779]; PML [PMID 12529400]; NKX2-5 (IP) [PMID 16189514]; DVL1 [PMID 19183803]; SNIP1 (Y2H) [PMID 15231748]; SKIL (Y2H) [PMID 15231748]; TP53 (IP) [PMID 16713569]; PRPF40A (IP) [PMID 15231748, 16713569]